RcnR regulon
Salmonella typhimurium LT2, RegPrecise 3

Biological process: Cobalt resistance; Nickel resistance
Effector: Nickel ion, (Ni2+); Cobalt ion, (Co2+)
Regulator family: CsoR
Regulator locus tag: STM3023
Regulog: RcnR - Enterobacteriales
Regulator type: Transcription factor
Regulation mode: repressor
Size: 2 genes in 2 operons
Method: comparative genomics reconstruction; positions are relative to the first gene's start codon

Regulated operons:
- rcnR. Sites: TACTCCCCCCCAGTA at -84 (score 5.4); TACTACCCCCCAGTA at -64 (score 5.2). Genes: rcnR (STM3023): Cobalt and nickel resistance transcriptional regulator RcnR.
- rcnA. Sites: TACTGGGGGGTAGTA at -72 (score 5.2); TACTGGGGGGGAGTA at -52 (score 5.4). Genes: rcnA (STM3024): Nickel/cobalt efflux transporter RcnA.
